Mark4 (MAP/microtubule affinity regulating kinase 4)
Mus musculus, PhosphoSitePlus kinase-substrate dataset

Notation: residue and position, then seven residues on each side, with modifiable residues in lower case

Substrates (2):
- Crtc2 (CREB regulated transcription coactivator 2): S171 sALNRtSsDsALHTs in TORC_M (in vivo, human kinase); S275 PAMNTGGsLPDLTNL in TORC_M (in vivo, human kinase); S307 PSLSGGNsTTNLTHT in TORC_M (in vivo, human kinase)
- Map4 (microtubule-associated protein 4): S1046 KAQAKVGsLDNVGHL in Tubulin-binding (in vivo); S914 SVRsKVGstENIKHQ in Tubulin-binding (in vivo)
